Candidate Homo sapiens genes, from OCR of the figure and alias matching: IL1R1, TLR1, TLR2, TLR3, TLR4, TLR5, TLR6, TLR7, TLR8, TLR9, TLR10, CD40, TNFRSF13C, TNFRSF1A, FOS, FOSB, JUN, JUNB, JUND, NFKB1

Caption: Hebbian and anti-Hebbian learning layers in neuronal and signalling networks. A Schematic representation of the combination of Hebbian- and anti-Hebbian learning layers, which result in the discrimination between predictable and unexpected inputs. The cerebellum-like laminar structure of the figure is widespread in various animal and human neuronal networks [95] and was also shown to work in computational neural networks [93, 94]. Note that self-inhibitory connections (‘autapses’) are not necessarily needed for the circuit. B Proposed Hebbian and anti-Hebbian learning layers in the NF-κB signalling. Receptor proximally, the signalling of multiple receptors can lead to the activation of the NF-κB pathway through TRAFs. Concurrently, some can lead to the activation of the adjacent AP-1 signalling pathway [98]. This constitutes a horizontal activation in the proposed Hebbian learning layer in the upstream signalling. In the downstream signalling, AP-1 and the non-canonical NF-κB pathway modulate NF-κB target genes (e.g. interleukin-8, interleukin-6). The canonical NF-κB (RelA-p52 heterodimer) has also been shown [100] to upregulate the formation of the transcriptionally inactive p50-p50/p52-p52 homodimers that act as competitors to NF-κB for κB sites in the target genes’ promoters. These interactions, highlighted in red, constitute a Type-1 incoherent feed-forward loop (I1-FFL, see inset) that can be understood as an anti-Hebbian learning mechanism. This system enables fold-change detection of the incoming signal in NF-κB nuclear levels, that is analogous to discrimination between predictable and unexpected inputs. This figure was created with yEd Graph Editor
Paper: Cellular forgetting, desensitisation, stress and ageing in signalling networks. When do cells refuse to learn more?. Tamás Veres, et al. Cell Mol Life Sci. 2024 Dec;81(1). PMC10876757, F3
Pathway figure: Hebbian and anti-Hebbian learning layers in neuronal and signalling networks
